CDH23
Organism: Homo sapiens
Protein name: Cadherin-23

Ligands in cell-cell communication lists:
- PCDH15 (Protocadherin-15): listed by NicheNet v1; predicted